MNXR185442: reaction in the MetaNetX namespace

Reaction: 3beta-hydroxy-15,16-epoxydolabrene + H2O = 3beta,15,16-trihydroxydolabrene
Mass and charge balanced.
Compounds:
- 3beta-hydroxy-15,16-epoxydolabrene (MNXM746533; chebi:141820), C20H32O2, charge 0, SMILES C=C1[C@@H](O)CC[C@H]2[C@]3(C)CC[C@](C)(C4CO4)C[C@H]3CC[C@]12C
- H2O (WATER; mnx:WATER), H2O, charge 0, SMILES [H]O[H]
- 3beta,15,16-trihydroxydolabrene (MNXM819025; metacycM:CPD-21268), C20H34O3, charge 0, SMILES C=C1[C@@H](O)CC[C@H]2[C@]3(C)CC[C@](C)(C(O)CO)C[C@H]3CC[C@]12C
EC numbers: 3.3.2

The same reaction in each source database:
- MetaCyc RXN-19638: 3beta-hydroxy-15,16-epoxydolabrene + H2O => 3beta,15,16-trihydroxydolabrene
- ModelSEED rxn43932: H2O + 3beta-hydroxy-15,16-epoxydolabrene = 3beta,15,16-trihydroxydolabrene
